Causal activity model. Organism: Mus musculus.

1. cholesterol transfer activity, enabled by Star [PMID 17301050, PMID 9326645]
   occurs in: mitochondrion [PMID 11374809, PMID 17050526]
   output: cholesterol
   part of: C21-steroid hormone biosynthetic process (primary output pregnenolone) [PMID 15498831, PMID 17050526]
   provides input for step 4 (Cyp11a1 cholesterol monooxygenase (side-chain-cleaving) activity)
2. transporter activity, enabled by protein [PMID 8645003]
   ends in: cytosol
   primary input: 4-methylpentanal
   starts from: mitochondrial matrix
3. cholesterol transfer activity, enabled by Tspo [PMID 19552401]
   occurs in: mitochondrial outer membrane [PMID 19552401]
   part of: C21-steroid hormone biosynthetic process (primary output pregnenolone) [PMID 15498831]
   provides input for step 4 (Cyp11a1 cholesterol monooxygenase (side-chain-cleaving) activity)
4. cholesterol monooxygenase (side-chain-cleaving) activity, enabled by Cyp11a1 [PMID 20834160, PMID 22877869]
   hydron + dioxygen + cholesterol + NADPH => (22S)-22-hydroxycholesterol + water + NADP(+)
   occurs in: mitochondrial matrix [PMID 22877869]
   part of: C21-steroid hormone biosynthetic process (primary output pregnenolone) [PMID 12145347]
   provides input for step 5 (Cyp11a1 cholesterol monooxygenase (side-chain-cleaving) activity)
5. cholesterol monooxygenase (side-chain-cleaving) activity, enabled by Cyp11a1 [PMID 20834160, PMID 22877869]
   (22S)-22-hydroxycholesterol + hydron + dioxygen + NADPH => (20R,22R)-20,22-dihydroxycholesterol + water + NADP(+)
   occurs in: mitochondrial matrix [PMID 22877869]
   part of: C21-steroid hormone biosynthetic process (primary output pregnenolone) [PMID 12145347]
   provides input for step 6 (Cyp11a1 cholesterol monooxygenase (side-chain-cleaving) activity)
6. cholesterol monooxygenase (side-chain-cleaving) activity, enabled by Cyp11a1 [PMID 20834160, PMID 22877869]
   (20R,22R)-20,22-dihydroxycholesterol + hydron + dioxygen + NADPH => water + NADP(+) + pregnenolone + 4-methylpentanal
   occurs in: mitochondrial matrix [PMID 22877869]
   part of: C21-steroid hormone biosynthetic process (primary output pregnenolone) [PMID 12145347]
   provides input for step 8 (protein transporter activity)
7. aldose reductase (NADPH) activity, enabled by Akr1b7 [PMID 10551851]
   hydron + 4-methylpentanal + NADPH(4-) + 4-methylpentanal => NADP(3-) + 4-methylpentan-1-ol
   occurs in: cytosol [PMID 10551851]
8. transporter activity, enabled by protein [PMID 6264249]
   ends in: cytosol
   part of: C21-steroid hormone biosynthetic process (primary output pregnenolone) [PMID 6264249]
   primary input: pregnenolone
   starts from: mitochondrial matrix

Gene products: Akr1b7, Cyp11a1, Star, Tspo

Model: C21-steroid hormone biosynthetic process 1 (Mouse)